EC 2.3.1.188: omega-hydroxypalmitate O-feruloyl transferase

Other names: HHT; hydroxycinnamoyl-CoA omega-hydroxypalmitic acid O-hydroxycinnamoyltransferase
Class: Transferases (EC 2.-.-.-) > Acyltransferases (EC 2.3.-.-) > Transferring groups other than amino-acyl groups (EC 2.3.1.-)
Reaction catalysed:
- 16-hydroxyhexadecanoate + (E)-feruloyl-CoA = 16-feruloyloxyhexadecanoate + CoA
Rhea reactions: 16-hydroxyhexadecanoate + (E)-feruloyl-CoA = 16-feruloyloxyhexadecanoate + CoA (RHEA:26470)
Comments:
- p-Coumaroyl-CoA and sinapoyl-CoA also act as substrates.
- The enzyme is widely distributed in roots of higher plants.

Swiss-Prot proteins (1 in 1 organisms):
- Arabidopsis thaliana (Mouse-ear cress): HHT1 (Q94CD1)
